Organism: Homo sapiens

Ligands in cell-cell communication lists:
- FN1 (Fibronectin): listed by CellTalkDB, Cellinker (via LIANA), ConnectomeDB2025, EMBRACE (via LIANA), LIANA consensus, LRdb, NicheNet v1, NicheNet v2, OmniPath ligrecextra, Ramilowski 2015, Raredon 2019, connectomeDB2020, iTALK; secreted ligand; literature supported; stimulation; Fibronectin; PMID 7688313
- HSPG2 (Basement membrane-specific heparan sulfate proteoglycan core protein): listed by CellTalkDB, Cellinker (via LIANA), ConnectomeDB2025, EMBRACE (via LIANA), LIANA consensus, LRdb, NicheNet v1, NicheNet v2, OmniPath ligrecextra, Ramilowski 2015, connectomeDB2020, iTALK; secreted ligand; literature supported; predicted; stimulation; PMID 15240572, 24509440
- COL1A1 (Collagen alpha-1(I) chain): listed by CellTalkDB, ConnectomeDB2025, EMBRACE (via LIANA), LRdb, NicheNet v1, NicheNet v2, OmniPath ligrecextra, Ramilowski 2015, Raredon 2019, connectomeDB2020, iTALK; secreted ligand; literature supported; stimulation; Collagens; PMID 7688313, 11359786, 11856343, 2156854, 16043429, 33026975, 10617582
- CHAD (Chondroadherin): listed by CellTalkDB, ConnectomeDB2025, EMBRACE (via LIANA), LRdb, NicheNet v1, NicheNet v2, OmniPath ligrecextra, Ramilowski 2015, connectomeDB2020, iTALK; secreted ligand; inferred from the human pair; literature supported; stimulation; PMID 9281592
- COL2A1 (Collagen alpha-1(II) chain): listed by CellTalkDB, ConnectomeDB2025, EMBRACE (via LIANA), LRdb, NicheNet v1, NicheNet v2, OmniPath ligrecextra, Ramilowski 2015, connectomeDB2020, iTALK; secreted ligand; literature supported; stimulation; PMID 7688313, 10713152, 16043429, 7520045, 23922814
- COL8A1 (Collagen alpha-1(VIII) chain): listed by CellTalkDB, Cellinker (via LIANA), ConnectomeDB2025, EMBRACE (via LIANA), LRdb, NicheNet v2, OmniPath ligrecextra, Ramilowski 2015, connectomeDB2020, iTALK; secreted ligand; inferred from the human pair; literature supported; PMID 12482545, 10666376, 16713569
- LAMA1 (Laminin subunit alpha-1): listed by CellTalkDB, ConnectomeDB2025, EMBRACE (via LIANA), LRdb, NicheNet v1, NicheNet v2, OmniPath ligrecextra, Ramilowski 2015, connectomeDB2020, iTALK; secreted ligand; inferred from the human pair; literature supported; predicted; stimulation; PMID 9688542
- MMP1 (Interstitial collagenase): listed by CellTalkDB, Cellinker (via LIANA), ConnectomeDB2025, LIANA consensus, LRdb, NicheNet v2, OmniPath ligrecextra, Ramilowski 2015, connectomeDB2020, iTALK; secreted ligand; literature supported; PMID 11359774, 11359786
- COL1A2 (Collagen alpha-2(I) chain): listed by CellTalkDB, ConnectomeDB2025, EMBRACE (via LIANA), LRdb, NicheNet v2, OmniPath ligrecextra, Ramilowski 2015, connectomeDB2020, iTALK; secreted ligand; literature supported; stimulation; PMID 2156854, 16043429, 33026975, 17485091
- TNC (Tenascin): listed by CellTalkDB, ConnectomeDB2025, EMBRACE (via LIANA), LIANA consensus, LRdb, NicheNet v1, OmniPath ligrecextra, Ramilowski 2015, iTALK; putative; predicted; stimulation; PMID 26055518, 7693733, 9219848
- COL11A1 (Collagen alpha-1(XI) chain): listed by CellTalkDB, ConnectomeDB2025, EMBRACE (via LIANA), LRdb, NicheNet v2, OmniPath ligrecextra, Ramilowski 2015, iTALK; inferred from the human pair; putative; stimulation; PMID 32196115, 36233024
- COL3A1 (Collagen alpha-1(III) chain): listed by CellTalkDB, ConnectomeDB2025, EMBRACE (via LIANA), LRdb, NicheNet v2, OmniPath ligrecextra, Ramilowski 2015, iTALK; putative; stimulation; PMID 14970208, 16043429, 33026975
- COL4A1 (Collagen alpha-1(IV) chain): listed by CellTalkDB, ConnectomeDB2025, EMBRACE (via LIANA), LRdb, NicheNet v2, OmniPath ligrecextra, Ramilowski 2015, iTALK; putative; stimulation; PMID 10381815, 33026975, 10617582, 15647274, 23922814
- COL4A3 (Collagen alpha-3(IV) chain): listed by CellTalkDB, ConnectomeDB2025, EMBRACE (via LIANA), LRdb, NicheNet v2, OmniPath ligrecextra, Ramilowski 2015, iTALK; putative; PMID 32196115, 10381815, 12123670
- COL4A4 (Collagen alpha-4(IV) chain): listed by CellTalkDB, ConnectomeDB2025, EMBRACE (via LIANA), LRdb, NicheNet v2, OmniPath ligrecextra, Ramilowski 2015, iTALK; putative; stimulation; PMID 32196115, 10381815, 12123670
- LAMA2 (Laminin subunit alpha-2): listed by CellTalkDB, ConnectomeDB2025, EMBRACE (via LIANA), LRdb, NicheNet v2, OmniPath ligrecextra, Ramilowski 2015, iTALK; putative; stimulation; PMID 32196115, 9361014
- LAMB1 (Laminin subunit beta-1): listed by CellTalkDB, EMBRACE (via LIANA), LRdb, NicheNet v1, NicheNet v2, OmniPath ligrecextra, Ramilowski 2015, iTALK; putative; predicted; stimulation; PMID 32196115
- LAMC2 (Laminin subunit gamma-2): listed by CellTalkDB, EMBRACE (via LIANA), LRdb, NicheNet v1, NicheNet v2, OmniPath ligrecextra, Ramilowski 2015, iTALK; putative; predicted; stimulation; PMID 32196115
- LAMC3 (Laminin subunit gamma-3): listed by CellTalkDB, EMBRACE (via LIANA), LRdb, NicheNet v1, NicheNet v2, OmniPath ligrecextra, Ramilowski 2015, iTALK; putative; stimulation; PMID 32196115
- COL4A5 (Collagen alpha-5(IV) chain): listed by CellTalkDB, ConnectomeDB2025, LRdb, NicheNet v2, OmniPath ligrecextra, Ramilowski 2015, iTALK; putative; PMID 32196115, 10381815
- COL4A6 (Collagen alpha-6(IV) chain): listed by CellTalkDB, ConnectomeDB2025, LRdb, NicheNet v2, OmniPath ligrecextra, Ramilowski 2015, iTALK; putative; stimulation; PMID 32196115, 10381815, 12123670
- COL6A1 (Collagen alpha-1(VI) chain): listed by CellTalkDB, EMBRACE (via LIANA), LRdb, NicheNet v2, OmniPath ligrecextra, Ramilowski 2015, iTALK; putative; stimulation; PMID 32196115
- COL6A2 (Collagen alpha-2(VI) chain): listed by CellTalkDB, EMBRACE (via LIANA), LRdb, NicheNet v2, OmniPath ligrecextra, Ramilowski 2015, iTALK; putative; stimulation; PMID 32196115
- COL7A1 (Collagen alpha-1(VII) chain): listed by CellTalkDB, EMBRACE (via LIANA), LRdb, NicheNet v2, OmniPath ligrecextra, Ramilowski 2015, iTALK; putative; PMID 32196115
- LAMA5 (Laminin subunit alpha-5): listed by CellTalkDB, EMBRACE (via LIANA), LRdb, NicheNet v2, OmniPath ligrecextra, Ramilowski 2015, iTALK; putative; stimulation; PMID 32196115
- LAMB3 (Laminin subunit beta-3): listed by CellTalkDB, EMBRACE (via LIANA), LRdb, NicheNet v2, OmniPath ligrecextra, Ramilowski 2015, iTALK; putative; stimulation; PMID 32196115
- LAMC1 (Laminin subunit gamma-1): listed by CellTalkDB, EMBRACE (via LIANA), LRdb, NicheNet v2, OmniPath ligrecextra, Ramilowski 2015, iTALK; putative; stimulation; PMID 32196115
- COL6A3 (Collagen alpha-3(VI) chain): listed by CellTalkDB, LRdb, NicheNet v2, OmniPath ligrecextra, Ramilowski 2015, iTALK; putative; stimulation; PMID 32196115
- DUSP18 (Dual specificity protein phosphatase 18): listed by LRdb, NicheNet v1, NicheNet v2, OmniPath ligrecextra, iTALK; stimulation
- VEGFD (Vascular endothelial growth factor D): listed by CellTalkDB, LIANA consensus, LRdb, NicheNet v2, OmniPath ligrecextra; PMID 32196115
- COL11A2 (Collagen alpha-2(XI) chain): listed by ConnectomeDB2025, NicheNet v2; inferred from the human pair; PMID 36233024
- COL4A2 (Collagen alpha-2(IV) chain): listed by ConnectomeDB2025, NicheNet v2; PMID 10381815, 12123670
- COL5A1 (Collagen alpha-1(V) chain): listed by ConnectomeDB2025, NicheNet v2; PMID 14970208
- FIGF: listed by Ramilowski 2015, iTALK; putative; growth factor
- CDH1 (Cadherin-1): listed by ConnectomeDB2025; PMID 12392763
- COL10A1 (Collagen alpha-1(X) chain): listed by NicheNet v2
- COL12A1 (Collagen alpha-1(XII) chain): listed by NicheNet v2
- COL13A1 (Collagen alpha-1(XIII) chain): listed by NicheNet v2
- COL14A1 (Collagen alpha-1(XIV) chain): listed by NicheNet v2
- COL15A1 (Collagen alpha-1(XV) chain): listed by NicheNet v2
- COL16A1 (Collagen alpha-1(XVI) chain): listed by NicheNet v2
- COL17A1 (Collagen alpha-1(XVII) chain): listed by NicheNet v2
- COL18A1 (Collagen alpha-1(XVIII) chain): listed by NicheNet v2
- COL19A1 (Collagen alpha-1(XIX) chain): listed by NicheNet v2
- COL20A1 (Collagen alpha-1(XX) chain): listed by NicheNet v2
- COL21A1 (Collagen alpha-1(XXI) chain): listed by NicheNet v2
- COL22A1 (Collagen alpha-1(XXII) chain): listed by NicheNet v2
- COL24A1 (Collagen alpha-1(XXIV) chain): listed by NicheNet v2
- COL26A1 (Collagen alpha-1(XXVI) chain): listed by NicheNet v2
- COL27A1 (Collagen alpha-1(XXVII) chain): listed by NicheNet v2
- COL28A1 (Collagen alpha-1(XXVIII) chain): listed by NicheNet v2
- COL5A2 (Collagen alpha-2(V) chain): listed by NicheNet v2
- COL5A3 (Collagen alpha-3(V) chain): listed by NicheNet v2
- COL6A5 (Collagen alpha-5(VI) chain): listed by NicheNet v2
- COL6A6 (Collagen alpha-6(VI) chain): listed by NicheNet v2
- COL8A2 (Collagen alpha-2(VIII) chain): listed by NicheNet v2
- COL9A1 (Collagen alpha-1(IX) chain): listed by NicheNet v2
- COL9A2 (Collagen alpha-2(IX) chain): listed by NicheNet v2
- COL9A3 (Collagen alpha-3(IX) chain): listed by NicheNet v2
- Chloride ion: listed by MetaLinksDB; metabolite binding; score 865
- F2 (Prothrombin): listed by Qiao 2014
- GP6 (Platelet glycoprotein VI): listed by Cellinker (via LIANA)
- ITGB1 (Integrin beta-1): listed by NicheNet v1; predicted
- LGALS3 (Galectin-3): listed by NicheNet v1; predicted
- MET (Hepatocyte growth factor receptor): listed by Cellinker (via LIANA)
- PF4V1 (Platelet factor 4 variant): listed by Qiao 2014
- PPBP (Platelet basic protein): listed by Qiao 2014
- TTR (Transthyretin): listed by Qiao 2014
- beta-Sitostenone: listed by MetaLinksDB; metabolite binding; score 848

Receptor: ITGA2
Protein name: Integrin alpha-2